22-hydroxydocosanoate + NAD(+) = 22-oxodocosanoate + NADH + H(+)
Rhea reaction RHEA:40087

Left side:
- 22-hydroxydocosanoate: CHEBI:76304; formula C22H43O3, charge -1; SMILES O=C([O-])CCCCCCCCCCCCCCCCCCCCCO
- NAD(+) [NAD(1−)]: CHEBI:57540; formula C21H26N7O14P2, charge -1; SMILES NC(=O)c1ccc[n+]([C@@H]2O[C@H](COP(=O)([O-])OP(=O)([O-])OC[C@H]3O[C@@H](n4cnc5c(N)ncnc54)[C@H](O)[C@@H]3O)[C@@H](O)[C@H]2O)c1
Right side:
- 22-oxodocosanoate: CHEBI:76298; formula C22H41O3, charge -1; SMILES O=CCCCCCCCCCCCCCCCCCCCCC(=O)[O-]
- NADH [NADH(2−)]: CHEBI:57945; formula C21H27N7O14P2, charge -2; SMILES NC(=O)C1=CN([C@@H]2O[C@H](COP(=O)([O-])OP(=O)([O-])OC[C@H]3O[C@@H](n4cnc5c(N)ncnc54)[C@H](O)[C@@H]3O)[C@@H](O)[C@H]2O)C=CC1
- H(+) [hydron]: CHEBI:15378; formula H, charge 1; SMILES [H+]
Reaction SMILES (left to right): O=C([O-])CCCCCCCCCCCCCCCCCCCCCO.NC(=O)C1=CC=C[N+]([C@@H]2O[C@H](COP(=O)([O-])OP(=O)([O-])OC[C@H]3O[C@@H](N4C=NC5=C4N=CN=C5N)[C@H](O)[C@@H]3O)[C@@H](O)[C@H]2O)=C1>>O=CCCCCCCCCCCCCCCCCCCCCC(=O)[O-].NC(=O)C1=CN([C@@H]2O[C@H](COP(=O)([O-])OP(=O)([O-])OC[C@H]3O[C@@H](N4C=NC5=C4N=CN=C5N)[C@H](O)[C@@H]3O)[C@@H](O)[C@H]2O)C=CC1.[H+]
Status: approved, chemically balanced.
Specific form of: an omega-hydroxy fatty acid + NAD(+) = an omega-oxo fatty acid + NADH + H(+) (RHEA:39035)

Literature: PMID:18182499, PMID:15716582
